Organism: Escherichia coli K-12 MG1655
General function: cellular response to stress
Specific function: Required for optimal acid stress protection. Exhibits a chaperone-like activity only at pH below 3 by suppressing non-specifically the aggregation of denaturated periplasmic proteins. Important for survival of enteric bacteria in the acidic environment of the host stomach. Also promotes the solubilization at neutral pH of proteins that had aggregated in their presence at acidic pHs. May cooperate with other periplasmic chaperones such as DegP and SurA.

Gene Ontology:
Function: cellular response to acidic pH; cellular response to stress; chaperone binding; outer membrane-bounded periplasmic space

Protein: Acid stress chaperone HdeA (hdeA, b3510, UniProt P0AES9)